2-hexadecanoyl-sn-glycerol 3-phosphate (cpd15355) in ModelSEED biochemistry

formula C19H38O7P, charge -1, mass 409.0

BiGG 2hdecg3p

Formed in:
- 2-hexadecanoyl-sn-glycerol 3-phosphate [outside] <=> 2-hexadecanoyl-sn-glycerol 3-phosphate [inside] (rxn07935)
- H2O + 1,2-dihexadecanoyl-sn-glycerol 3-phosphate <=> H+ + Palmitate + 2-hexadecanoyl-sn-glycerol 3-phosphate (rxn09126, EC 3.1.1.32)
Consumed in:
- H2O + 2-hexadecanoyl-sn-glycerol 3-phosphate <=> 2 H+ + Glycerol-3-phosphate + Palmitate (rxn08820, EC 3.1.1.5)